Type: chemical
Organism: Homo sapiens

Targets:
[this chemical] up-regulates the activity of HTR1D by chemical activation. PMID 10193663

Regulator: eletriptan
Identifier: CHEBI:50922